Drug: Fosfomycin (USAN/INN)
KEGG drug D04253
Also called: Phosphonomycin

## Properties
- Formula: C3H7O4P
- Exact mass: 138.0082
- Mol weight: 138.06
- Source: Streptomyces, Streptomyces fradiae

## Efficacy
- Antibacterial, Cell wall biosynthesis inhibitor

## Targets
- UDP-N-acetylglucosamine 1-carboxyvinyltransferase

## Pathways of the targets
- Peptidoglycan biosynthesis (ko00550)

## Classification
- Anatomical Therapeutic Chemical (ATC) classification > J ANTIINFECTIVES FOR SYSTEMIC USE > J01 ANTIBACTERIALS FOR SYSTEMIC USE > J01X OTHER ANTIBACTERIALS > J01XX Other antibacterials > J01XX01 Fosfomycin
- Anatomical Therapeutic Chemical (ATC) classification > S SENSORY ORGANS > S02 OTOLOGICALS > S02A ANTIINFECTIVES > S02AA Antiinfectives > S02AA17 Fosfomycin
- Antimicrobials > Antibacterials > Cell wall biosynthesis inhibitor, other > Other peptidoglycan biosynthesis inhibitor

## Comment
- Same as: C06454
- ATC code: J01XX01 S02AA17
- Chemical structure group: DG00633
- Product (DG00633): D00925<US> D02187<JP> D02188<JP>

## Cross-references
- CAS: 23155-02-4
- PubChem: 47206194
- PDB-CCD: FCN[PDBj]
- LigandBox: D04253
- NIKKAJI: J34.117G
